Data on one enzyme class from the literature (BRENDA)
Reaction: (2Z,6E)-farnesyl diphosphate = (-)-gamma-cadinene + diphosphate
Substrates and products in Cucumis melo: farnesyl diphosphate -> gamma-cadinene (product: plus delta-cadinene plus minor amounts of alpha-copaene) [Portnoy 2008]
Source tissue in Cucumis melo: fruit (rinds of mature fruits) [Portnoy 2008]
Cloning in Cucumis melo: expression in Escherichia coli [Portnoy 2008]
Natural substrates and products in Heteroscyphus planus: (2Z, 6E)-farnesyl diphosphate -> (-)-gamma-cadinene + diphosphate (product: formation of gamma-cadinene involves a 1,3-hydride shift. (-)-gamma-Cadinene is directly formed from 2Z,6E-farnesyl diphosphate by intramolecular electrophilic attack of the primary carbocation on the C-10 position of farnesyl diphosphate. Second product: (+)-germacrene D) [Nabeta 1997]
Specific activity in Heteroscyphus planus: 268 µmol/min/mg (pH 7.5, 30°C) [Nabeta 1997]
Purification in Heteroscyphus planus: partial [Nabeta 1997]
Substrates and products in Cucumis melo variety Noy Yizre'el: farnesyl diphosphate -> gamma-cadinene (product: plus delta-cadinene plus minor amounts of alpha-copaene) [Portnoy 2008]

Enzyme: EC 4.2.3.62: (-)-gamma-cadinene synthase [(2Z,6E)-farnesyl diphosphate cyclizing].
Class: Lyases > Carbon-oxygen lyases > Acting on phosphates
Synonyms: TPS, TpsNY
Protein in Cucumis melo: B2KSJ5 [Portnoy 2008]
Names used in Cucumis melo: TPS [Portnoy 2008]; TpsNY [Portnoy 2008]
Protein in Heteroscyphus planus: studied in [Nabeta 1997]
Protein in Cucumis melo variety Noy Yizre'el: B2KSJ5 [Portnoy 2008]

References:
[Portnoy 2008] Portnoy, V.; Benyamini, Y.; Bar, E.; Harel-Beja, R.; Gepstein, S.; Giovannoni, J.J.; Schaffer, A.A.; Burger, J.; Tadmor, Y.; Lewinsohn, E.; Katzir, N. The molecular and biochemical basis for varietal variation in sesquiterpene content in melon (Cucumis melo L.) rinds (2008), Plant Mol. Biol., 66, 647-661.
[Nabeta 1997] Nabeta, K.; Fujita, M.; Komuro, K.; Katayama, K.; Takasawa, T. In vitro biosynthesis of cadinanes by cell-free extracts of cultured cells of Heteroscyphus planus (1997), J. Chem. Soc., 1, 2065-2070.